Factor-V (cpd27045) in ModelSEED biochemistry

Synonyms: a factor V

MetaCyc Factor-V

Consumed in:
- Factor-V <=> Factor-Va (rxn18118, EC 3.4.21.95)
- H2O + Factor-V <=> Factor-Va (rxn40692, EC 3.4.21.95)